Left side:
- propanoyl-CoA [propionyl-CoA(4−)]: CHEBI:57392; formula C24H36N7O17P3S, charge -4; SMILES CCC(=O)SCCNC(=O)CCNC(=O)[C@H](O)C(C)(C)COP(=O)([O-])OP(=O)([O-])OC[C@H]1O[C@@H](n2cnc3c(N)ncnc32)[C@H](O)[C@@H]1OP(=O)([O-])[O-]
- L-methionine [L-methionine zwitterion]: CHEBI:57844; formula C5H11NO2S, charge 0; SMILES CSCC[C@H]([NH3+])C(=O)[O-]
Right side:
- N-propanoyl-L-methioninate: CHEBI:136704; formula C8H14NO3S, charge -1; SMILES CCC(=O)N[C@@H](CCSC)C(=O)[O-]
- CoA [coenzyme A(4−)]: CHEBI:57287; formula C21H32N7O16P3S, charge -4; SMILES CC(C)(COP(=O)([O-])OP(=O)([O-])OC[C@H]1O[C@@H](n2cnc3c(N)ncnc32)[C@H](O)[C@@H]1OP(=O)([O-])[O-])[C@@H](O)C(=O)NCCC(=O)NCCS
- H(+) [hydron]: CHEBI:15378; formula H, charge 1; SMILES [H+]
Reaction SMILES (left to right): CCC(=O)SCCNC(=O)CCNC(=O)[C@H](O)C(C)(C)COP(=O)([O-])OP(=O)([O-])OC[C@H]1O[C@@H](N2C=NC3=C2N=CN=C3N)[C@H](O)[C@@H]1OP(=O)([O-])[O-].CSCC[C@H]([NH3+])C(=O)[O-]>>CCC(=O)N[C@@H](CCSC)C(=O)[O-].CC(C)(COP(=O)([O-])OP(=O)([O-])OC[C@H]1O[C@@H](N2C=NC3=C2N=CN=C3N)[C@H](O)[C@@H]1OP(=O)([O-])[O-])[C@@H](O)C(=O)NCCC(=O)NCCS.[H+]
Status: approved, chemically balanced.

Enzymes curated in Swiss-Prot (1 proteins, 1 organisms):
- Escherichia coli (strain K12): mnaT, L-amino acid N-acyltransferase MnaT (P76112; experimental; PMID:27941785)

Literature: PMID:27941785

These participants make up RHEA:52600: propanoyl-CoA + L-methionine = N-propanoyl-L-methioninate + CoA + H(+)
Comment: Cited in: "Production of N-acylated sulphur-containing amino acids with microorganisms having enhanced N-acyltransferase enzymatic activity." Figge R., Barbier G., Bestel-Corre G. Patent number US0047880, 22-AUG-2008
